O-citryl-L-serine (cpd23476) in ModelSEED biochemistry

formula C9H11NO9, charge -2, mass 279.0; SMILES [NH3+][C@@H](COC(=O)CC(O)(CC(=O)[O-])C(=O)[O-])C(=O)[O-]; InChIKey VUCUBBUVSXVGGY-HBSVBABPSA-L

Synonyms: O-citryl-serine

MetaCyc CPD-12576

Formed in:
- ATP + L-Serine + Citrate <=> PPi + AMP + O-citryl-L-serine (rxn21985)
Consumed in:
- H+ + O-citryl-L-serine => CO2 + O-citryl-ethanolamine (rxn21986)